Pathway figure: Results of pathway prediction and network modeling showing interactions between genes containing SNPs associated with risk for breast cancer and genes involved in the Notch signaling and other biological pathways
Paper: Associating GWAS Information with the Notch Signaling Pathway Using Transcription Profiling. Chindo Hicks, et al. Cancer Inform. 2011;10:93-108. PMC3091413, F6
Candidate Homo sapiens genes, from OCR of the figure and alias matching: XRCC4, RPA2, PTEN, ESR1, XPA, WRN, ATM, CHEK1, RB1, CCND1, FANCA, TP53BP1, RPA1, MSH2, RAD51, SKP2, ATR, E2F1, XRCC6, TP53, SMARCA4, AR, EP300, FBXW7, NOTCH1, CDK2, RFC1, PRKDC, NUMB, NOTCH3, IGFBP3, CASP8, CREBBP, NOTCH2, ERBB4, BRCA1, PCNA, JAG1, UBC, CCNA2, MGMT, CDKN1A, MDM2
Candidate Mus musculus genes, from OCR of the figure and alias matching: Xrcc4, Rpa2, Pten, Esr1, Xpa, Wrn, Atm, Chek1, Rb1, Ccnd1, Fanca, Rpa1, Msh2, Rad51, Skp2, Atr, E2f1, Xrcc6, Smarca4, Ar, Ep300, Fbxw7, Notch1, Cdk2, Rfc1, Prkdc, Numb, Notch3, Igfbp3, Casp8, Crebbp, Notch2, Erbb4, Brca1, Pcna, Jag1, Ubc, Ccna2, Mgmt, Cdkn1a, Mdm2

Caption: Results of pathway prediction and network modeling showing interactions between genes containing SNPs associated with risk for breast cancer and genes involved in the Notch signaling and other biological pathways. The results are based on genes containing SNPs replicated in multiple independent GWAS. Nodes represent genes and vertices represent interactions. The color code denotes the biological process in which the genes are involved as defined in . The color codes in the vertices indicate the experimental techniques or a combination thereof used to confirm the relationship between the genes as determined by the experiments reported in the literature. Candidate genes containing SNPs associated with risk for breast cancer are shown in red, genes involved in the Notch signaling pathway are shown in blue and novel genes are shown in black.
